Ferricytochrome c2 (cpd11796) in ModelSEED biochemistry

KEGG C00997

Formed in:
- O2 + 4 Ferrocytochrome c2 <=> 2 H2O + 4 Ferricytochrome c2 (rxn05771, EC 1.7.2.1, 1.9.3.1)
Consumed in:
- NADPH + H+ + 2 Ferricytochrome c2 <=> NADP + 2 Ferrocytochrome c2 (rxn05774, EC 1.6.2.5)
- H2O + NO + Ferricytochrome c2 <=> 2 H+ + Nitrite + Ferrocytochrome c2 (rxn05889, EC 1.7.2.1)
- H2O + Methyl sulfide + 2 Ferricytochrome c2 <=> 2 H+ + DMSO + 2 Ferrocytochrome c2 (rxn16342, EC 1.8.2.4)